superpathway of cytosolic glycolysis (plants), pyruvate dehydrogenase and TCA cycle (part 2 of 3)

Organisms with evidence: Arabidopsis thaliana, Brassica napus, Brassica nigra, Brassica rapa, Cucumis sativus, Hevea brasiliensis, Musa acuminata, Nicotiana tabacum, Oryza sativa, Pisum sativum, Ricinus communis, Secale cereale, Solanum tuberosum, Spinacia oleracea, Triticum aestivum, Vigna radiata, Zea mays
Source: PlantCyc 17.0

Reaction steps (part 2 of 3):
6. 3-phospho-D-glyceroyl phosphate + ADP <=> 3-phospho-D-glycerate + ATP (EC 2.7.2.3; PHOSGLYPHOS-RXN)
   enzyme: 3-phosphoglycerate kinase [Spinacia oleracea], gene not recorded; inhibited by ATP. Note: A protein with 3-phoshoglycerate kinase activity was purified from a crude extract of spinach (Spinacea oleracea L.). In fact two isoforms of the protein were identified through this procedure: one is chloroplastic (this protein), the other cytosolic (see cytosolic 3-phosphoglycerate kinase). The chloroplastic protein was also purified from isolated chloroplasts, allowing the exact determination of the identity of each crude extract-purified isoform. The chloroplastic protein has a molecular weight of 39 kDa by size exclusion chromatography (41 kDa on SDS-PAGE). The protein is monomeric. Its pH optimum is at 7.5 with a strong drop of activity at higher and lower pH values.
   enzyme: 3-phosphoglycerate kinase [Spinacia oleracea], gene not recorded; inhibited by ATP. Note: A protein with 3-phoshoglycerate kinase activity was purified from a crude extract of spinach (Spinacea oleracea L.). In fact two isoforms of the protein were identified through this procedure: one is cytosolic (this protein), the other chloroplastic (see plastidic 3-phosphoglycerate kinase). The chloroplastic protein was also purified from isolated chloroplasts, allowing the exact determination of the identity of each crude extract-purified isoform. The cytosolic protein has a molecular weight of 39 kDa by size exclusion chromatography (40.7 kDa on SDS-PAGE). The protein is monomeric. Its pH optimum is at 7.5 with a strong drop of activity at higher and lower pH values.
7. D-glyceraldehyde 3-phosphate + NADP+ + H2O => 2 H+ + 3-phospho-D-glycerate + NADPH (EC 1.2.1.9; 1.2.1.9-RXN)
   enzyme: glyceraldehyde 3-phosphate dehydrogenase [Arabidopsis thaliana], encoded by NP-GAPDH (AT2G24270); evidence: PMID 16927206. Note: An Arabidopsis thaliana mutant containing a T-DNA insertion in the NP-GAPDH gene was confirmed to be defective in non-phosphorylating glyceraldehydes 3-phosphate dehydrogenase activity by enzymatic assay. Incidentally, in this mutant line, it was shown that the activity of the phosphorylating glyceraldehydes 3-phosphate dehydrogenase (presumably encoded by the Arabidopsis gene AT3G04120) was increased, possibly to compensate for the absence of the non-phosphorylating enzyme.
   enzyme: NADP-dependent glyceraldehyde-3-phosphate dehydrogenase [Triticum aestivum], gene not recorded; evidence: PMID 12387887. Note: This enzyme was partially purified from both leaves and endosperm of wheat and the gene encoding the purified protein was cloned. The enzyme is thought to be homotetrameric and to be phosphorylated, presumably in a light-dependent manner. The phosphorylation was also shown to be tissue-dependent. Partially purified proteins catalyze the irreversible oxidation of glyceraldehyde-3-phosphate into 3-phosphoglycerate coupled to NADP+.
   follows step 4
8. 3-phospho-D-glycerate <=> 2-phospho-D-glycerate (EC 5.4.2.12; 3PGAREARR-RXN)
   enzyme: phosphoglycerate mutase [Zea mays], encoded by PGAM-i; evidence: PMID 2480892. Note: The phosphoglycerate mutase isolated from maize was shown to catalyze the interconversion of glycerate-3-phosphate and glycerate-2-phosphate in a 2,3-biphosphoglycerate-independent fashion. Unlike yeast and human phosphoglycerate mutases which appear to be tetrameric, the maize isomer is monomeric.
   enzyme: phosphoglycerate mutase [Ricinus communis], gene not recorded; located in plastid; evidence: PMID 3004361. Note: Two enzymes with phosphoglycomutase activity were isolated from the endosperm of Ricinus communis (Castor oil plants) seeds harvested 30 to 40 days after anthesis; one plastidic, the other cytosolic. The plastidic protein (this protein) was purified to a specific activity of 83.8 μmol.min^-1.mgprotein-1. The purified enzyme could be kept at -20°C in 10 mM K-phosphate containing 20-25% glycerol for at least one month without any loss of activity. However, at pH values lower than 6.8, activity decreases rapidly, and at pH 5.5 the enzyme is completely inactivated after 8h at 4°C. By contrast, when the enzyme is kept at pH 11.0 for 24h at 4°C, only 15% of activity is lost. A 50% decrease in activity was determined after 50 min at 50°C and 8 min at 60°C (the enzyme was not protected from inactivation by 3-phospho-D-glycerate, 2-phospho-D-glycerate, 2,3-diphospho-D-glycerate or phosphate). A variety of metabolic effectors (listed in ) were tested to determine their influence on the enzyme activity. None of them had any effect on the enzyme. Moreover, no divalent cations were required for activity.
   enzyme: phosphoglycerate mutase [Ricinus communis], gene not recorded; evidence: PMID 3004361. Note: Two enzymes with phosphoglycomutase activity were isolated from the endosperm of Ricinus communis (Castor oil plants) seeds harvested 30 to 40 days after anthesis; one plastidic, the other cytosolic. The cytosolic protein (this protein) was partially purified to a specific activity of 622.5 μmol.min^-1.mgprotein-1. The purified enzyme could be kept at -20°C in 10 mM K-phosphate containing 20-25% glycerol for at least one month without any loss of activity. However, at pH values lower than 6.8, activity decreases rapidly, and at pH 5.5 the enzyme is completely inactivated after 8h at 4°C. By contrast, when the enzyme is kept at pH 11.0 for 24h at 4°C, only 15% of activity is lost. A 50% decrease in activity was determined after 125 min at 50°C and 25 min at 60°C (the enzyme was not protected from inactivation by 3-phospho-D-glycerate, 2-phospho-D-glycerate, 2,3-diphospho-D-glycerate or phosphate). A variety of metabolic effectors (listed in ) were tested to determine their influence on the enzyme activity. None of them had any effect on the enzyme. Moreover, no divalent cations were required for activity.
   follows step 6
9. 2-phospho-D-glycerate <=> phosphoenolpyruvate + H2O (EC 4.2.1.11; 2PGADEHYDRAT-RXN)
   enzyme: enolase [Arabidopsis thaliana], encoded by AT2G36530; evidence: PMID 12032082. Note: An Arabidopsis thaliana mutant (los2) was characterized, which exhibits a wilting phenotype under cold and light growth conditions (no phenotype was observed under dark cold or normal growth conditions). The point mutation was identified in the LOS gene which was predicted to encode a protein with enolase (phosphopyruvate hydratase) activity. The gene was heterologously expressed in E. coli where its function was confirmed. Expression of the los2 mutant gene produced a protein with a significantly reduced activity at 22°C. Tissue extracts of the mutant Arabidopsis plants also had a significantly lower enolase activity at 22°C.
   enzyme: enolase [Ricinus communis], gene not recorded; activated by Mg2+; inhibited by 2-phosphoglycolate (competitive), pyrophosphate (competitive), Ni2+ (competitive), fluoride, Ca2+ (noncompetitive); evidence: PMID 6486806. Note: Enolases catalyze the freely reversible interconversion between 2-phosphoglycerate (2PGA) and phosphoenolpyruvate (PEP). This enolase has an absolute requirement for divalent metal ions (Mg2+ displaying the highest activity increase; Km value of 1.4 mM). Another enolase was isolated from spinach chloroplasts. Both enolases share identical pH optima of 7.5 in the direction of PEP formation but have distinct optima for the reverse reaction of 2PGA formation: 7.8 for the cytosolic isozyme and 6.0 for the plastidic isozyme. A Ki value of 0.4 mM was determined for the competitive inhibitor 2-phosphoglycolate.
   enzyme: enolase [Hevea brasiliensis], encoded by ENO1; evidence: PMID 11106410. Note: A gene encoding a protein with enolase activity was isolated from fresh latex of Hevea brasiliensis (rubber tree clone RRIM 600) using degenerate primers designed using conserved regions of several plant enolases. The gene was recombinantly expressed in E. coli. The recombinant protein was purified and assessed for activity, which was shown to be that of an enolase with a specific activity of 22 U.mg^-1 protein. It was shown that this protein has allergenic properties: 14.5% of patients with a latex allergy possessed IgEs binding to the enolase.
   enzyme: phosphopyruvate hydratase [Arabidopsis thaliana], encoded by AT1G74030; located in plastid
   enzyme: enolase [Ricinus communis], gene not recorded; activated by Mg2+; inhibited by pyrophosphate (competitive), Ca2+ (competitive), fluoride, Ni2+ (competitive), 2-phosphoglycolate (competitive); evidence: PMID 6486806. Note: Enolases catalyze the freely reversible interconversion between 2-phosphoglycerate (2PGA) and phosphoenolpyruvate (PEP). This enolase has an absolute requirement for divalent metal ions (Mg2+ displaying the highest activity increase; Km value of 1.4 mM). Another enolase was isolated from spinach cytosol. Both enolases share identical pH optima of 7.5 in the direction of PEP formation but have distinct optima for the reverse reaction of 2PGA formation: 6.0 for the plastidic isozyme and 7.8 for the cytosolic isozyme. A Ki value of 0.8 mM was determined for the competitive inhibitor 2-phosphoglycolate. Although the enzyme is able to work in a reversible fashion, the acidic pH optimum in the reverse direction (PEP formation) and the relatively high PEP Km would combine to render the plastid enolase effectively irreversible in vivo, perhaps contributing to the unidirectionality of the carbon flow.
10. H+ + phosphoenolpyruvate + ADP => pyruvate + ATP (EC 2.7.1.40; PEPDEPHOS-RXN)
   enzyme: pyruvate kinase [Brassica napus], gene not recorded; activated by D-gluconate 6-phosphate (allosteric); inhibited by oxalate, 2-oxoglutarate, citrate; located in plastid; evidence: PMID 11913971. Note: Pyruvate kinase is an important regulatory enzyme of glycolysis that catalyzes the irreversible phosphorylation of ADP at the expense of phosphoenolpyruvate (PEP), yielding pyruvate and ATP. Although pyruvate kinase is located in the cytosol of eukaryotic cells, it is also known to exist in the plastids of vascular plants and green algae. In plants, pyruvate kinase is thought to be a primary regulator of glycotytic flux to pyruvate. The plastidic (leucoplast) pyruvate kinase purified from Brassica napus has a specific activity of 28 μmol PEP utilized/min/mg protein. This heterohexameric (α and β subunits) protein has the interesting kinetic feature of being activated by 6-P gluconate, the product of the first committed step of the oxidative pentose-P pathway, an essential generator of reducing power (NADPH).
   enzyme: pyruvate kinase [Brassica napus], gene not recorded; activated by L-aspartate (allosteric); inhibited by rutin, L-glutamate (allosteric), quercetin, oxalate; evidence: PMID 10880971. Note: Pyruvate kinase is an important regulatory enzyme of glycolysis that catalyzes the irreversible phosphorylation of ADP at the expense of phosphoenolpyruvate (PEP), yielding pyruvate and ATP. Although pyruvate kinase is located in the cytosol of eukaryotic cells, it is also known to exist in the plastids of vascular plants and green algae. In plants, pyruvate kinase is thought to be a primary regulator of glycotytic flux to pyruvate. The cytosolic pyruvate kinase (PKc) purified from Brassica napus has a specific activity of 51 μmol PEP utilized/min/mg protein. This homotetrameric protein exhibits a broad pH profile centered at about 6.8 although increased catalytic efficiency for PEP and inhibitor sensitivity is reported at pH 7.4. It also displays an absolute dependence for both K+ and Mg2+ and a nonabsolute specificity for ADP, with good use of alternative purine and pyrimidine nucleotide diphosphates (particularly UDP). Notably, L-glutamate is an effective inhibitor whilst L-aspartate acts as activator for PKc. Oxalate, which shares a close structural similarity with the enolate form of pyruvate, was also shown to act as potent inhibitor of PKc.
   enzyme: pyruvate kinase [Brassica rapa], gene not recorded; activated by L-aspartate, CMP (allosteric), UDP (allosteric), GDP, L-tryptophan, 3-phospho-D-glycerate, GMP, AMP, phosphate; inhibited by ATP (noncompetitive), Ca2+, ATP (competitive), Ni2+, oxalate (competitive), oxalate (noncompetitive), citrate, fumarate; located in leucoplast; evidence: PMID 10412228. Note: An enzyme with plastidic pyruvate kinase activity was isolated from leucoplast of developing seeds of Brassica rapa. The enzyme has a molecular mass of 266 kDa, comparable to that of the enzyme isolated from germinating Ricinus communis endosperm. Although the enzyme is most probably a complex, its exact structure was not determined. The enzyme was shown to have a strict requirement for both the divalent ion Mg2+ and the univalent ion K+. No possible substitutes were identified. The enzyme has a broad optimum pH spectrum between 6.8-7.8. ATP and oxalate were two strong inhibitors which are both competitive with respect to PEP and non-competitive with respect to ADP. A number of other inhibitors as well as activators were identified in this study.
   enzyme: pyruvate kinase [Arabidopsis thaliana], encoded by AT1G32440; located in chloroplast stroma; evidence: PMID 17557808, 17892448. Note: The Arabidopsis genome has 14 predicted pyruvate kinase genes. Three were experimentally shown located in the chloroplast and have pyruvate enzyme activities. One encodes the alpha subunit (PKp1, or PKp-alpha), two for the beta subunit (PKp2 and PKp3, or PKp-beta1 and PKp-beta2, respectively). The native enzyme is a hetero-octamer, in a composition of 4alpha4beta. Both alpha and beta subunits are required for enzyme activity. The alphabeta1 composition is more active. Its Vmax is 2-fold higher than that of the alphabeta2 enzyme. The alphabeta1 enzyme also has a lower Km for PEP and ADP, lower sensitivity to activator and inhibitor, and ability to use other NDPs more efficiently. The alphabeta2 enzyme is less active and more susceptible to metabolite-state regulation. It is not clear of what special roles the alphabeta2 enzyme plays.
   enzyme: pyruvate kinase [Musa acuminata], gene not recorded; inhibited by L-glutamate (allosteric), ATP (allosteric), β-D-fructofuranose 1,6-bisphosphate; evidence: PMID 11104698. Note: An enzyme with cytosolic pyruvate kinase activity was isolated from the pulp of peeled banana (Musa acuminata) fruits. The enzyme was purified 543-fold to a final specific activity of 59.7 units/mg. The purified enzyme is relatively heat-stable because it retained 92% of its activity following 5 min of inculation at 55°C. The protein cross-reacts strongly to antibodies raised against the Brassica napus PKc enzyme whereas no cross-reaction is observed using Ricinus communis PKp-raised antibodies. The enzyme display a broad profile of optimum pH centered around 6.9. Moreover, it shows an absolute requirement for both a univalent and a divalent cation such as the K+/Mg2+ or NH4+/Mn2+ pairs (although the latter pair has a lower catalytic efficiency than with the former). Unlike Ricinus communis PKc, this enzyme did not show any substrate inhibition by ADP. A large number of potential inhibitors were assayed at both pH 6.9 and 7.5. L-Glutamate and MgATP were the two most effective inhibitors. Fructose 1,6-bisphosphate also led to a relative decrease in activity. Note: Although this enzyme is referred to as 'cytosolic' by the authors, this statement was not experimentally verified in the publication other than through recognition by antibodies raised against the plastidic or cytosolic pyruvate kinases of other plant species. An enzyme with cytosolic pyruvate kinase activity was isolated from the pulp of peeled banana (Musa acuminata) fruits. The enzyme was purified 543-fold to a final specific activity of 59.7 units/mg. The purified enzyme is relatively heat-stable because it retained 92% of its activity following 5 min of inculation at 55°C. The protein cross-reacts strongly to antibodies raised against the Brassica napus PKc enzyme whereas no cross-reaction is observed using Ricinus communis PKp-raised antibodies. The enzyme display a broad profile of optimum pH centered around 6.9. Moreover, it shows an absolute requirement for both a univalent and a divalent cation such as the K+/Mg2+ or NH4+/Mn2+ pairs (although the latter pair has a lower catalytic efficiency than with the former). Unlike Ricinus communis PKc, this enzyme did not show any substrate inhibition by ADP. A large number of potential inhibitors were assayed at both pH 6.9 and 7.5. L-Glutamate and MgATP were the two most effective inhibitors. Fructose 1,6-bisphosphate also led to a relative decrease in activity. Note: Although this enzyme is referred to as 'cytosolic' by the authors, this statement was not experimentally verified in the publication other than through recognition by antibodies raised against the plastidic or cytosolic pyruvate kinases of other plant species. An enzyme with cytosolic pyruvate kinase activity was isolated from the pulp of peeled banana (Musa acuminata) fruits. The enzyme was purified 543-fold to a final specific activity of 59.7 units/mg. The purified enzyme is relatively heat-stable because it retained 92% of its activity following 5 min of inculation at 55°C. The protein cross-reacts strongly to antibodies raised against the Brassica napus PKc enzyme whereas no cross-reaction is observed using Ricinus communis PKp-raised antibodies. The enzyme display a broad profile of optimum pH centered around 6.9. Moreover, it shows an absolute requirement for both a univalent and a divalent cation such as the K+/Mg2+ or NH4+/Mn2+ pairs (although the latter pair has a lower catalytic efficiency than with the former). Unlike Ricinus communis PKc, this enzyme did not show any substrate inhibition by ADP. A large number of potential inhibitors were assayed at both pH 6.9 and 7.5. L-Glutamate and MgATP were the two most effective inhibitors. Fructose 1,6-bisphosphate also led to a relative decrease in activity. Note: Although this enzyme is referred to as 'cytosolic' by the authors, this statement was not experimentally verified in the publication other than through recognition by antibodies raised against the plastidic or cytosolic pyruvate kinases of other plant species.
   enzyme: pyruvate kinase [Arabidopsis thaliana], gene not recorded; located in chloroplast stroma; evidence: PMID 17892448, 17557808. Note: The Arabidopsis genome has 14 predicted pyruvate kinase genes. Three were experimentally shown located in the chloroplast and have pyruvate enzyme activities. One encodes the alpha subunit (PKp1, or PKp-alpha), two for the beta subunit (PKp2 and PKp3, or PKp-beta1 and PKp-beta2, respectively). The native enzyme is a hetero-octamer, in a composition of 4alpha4beta. Both alpha and beta subunits are required for enzyme activity. The alphabeta1 composition is more active. Its Vmax is 2-fold higher than that of the alphabeta2 enzyme. The alphabeta1 enzyme also has a lower Km for PEP and ADP, lower sensitivity to activator and inhibitor, and ability to use other NDPs more efficiently. The alphabeta2 enzyme is less active and more susceptible to metabolite-state regulation. It is not clear of what special roles the alphabeta2 enzyme plays.
[pyruvate decarboxylation to acetyl CoA I]
11. coenzyme A + a [pyruvate dehydrogenase E2 protein] N6-S-acetyldihydrolipoyl-L-lysine => acetyl-CoA + a [pyruvate dehydrogenase E2 protein] N6-dihydrolipoyl-L-lysine (EC 2.3.1.12; RXN0-1133)
   enzyme: dihydrolipoyllysine-residue acetyltransferase [Arabidopsis thaliana], encoded by AT3G25860; evidence: PMID 10364395
   follows step 13
12. a [pyruvate dehydrogenase E2 protein] N6-dihydrolipoyl-L-lysine + NAD+ => a [pyruvate dehydrogenase E2 protein] N6-lipoyl-L-lysine + NADH + H+ (EC 1.8.1.4; RXN0-1132)
   no enzyme is linked to this step in the database
13. pyruvate + a [pyruvate dehydrogenase E2 protein] N6-lipoyl-L-lysine + H+ => a [pyruvate dehydrogenase E2 protein] N6-S-acetyldihydrolipoyl-L-lysine + CO2 (EC 1.2.4.1; RXN0-1134)
   no enzyme is linked to this step in the database
[TCA cycle II (plants and fungi)]
14. fumarate + H2O <=> (S)-malate (EC 4.2.1.2; FUMHYDR-RXN)
   enzyme: fumarase [Arabidopsis thaliana], encoded by FUM2 (AT5G50950); evidence: PMID 20202172. Note: FUM2 is one of two fumarase enzymes present in Arabidopsis thaliana col. While FUM1 localizes to the mitochondria, FUM2 appears to be a cytosolic form of the enzyme. FUM2 appears to be required for the formation of fumarate from malate in Arabidopsis leaves. A role for FUM2 in nitrogen assimilation in the light is suggested by the shift from N-containing amino acids to N-free organic acids in fum2 mutants. However, FUM2 does not appear to be required for lipid metabolism and growth in seedlings. The phenotype of reduced fumarate and increased (S)-malate in fum2 mutants suggests that FUM2 primarily catalyzes malate dehydration during the day, however, further enzymatic characterization will be required to establish whether FUM2 also catalyzes the reverse reaction, and, if so, under what conditions.
   follows step 22
15. (S)-malate + NAD+ <=> oxaloacetate + NADH + H+ (EC 1.1.1.37; MALATE-DEH-RXN)
   enzyme: malate dehydrogenase [Arabidopsis thaliana], encoded by pNAD-MDH (AT3G47520); located in chloroplast; evidence: PMID 9774405. Note: The protein encoded by the Arabidopsis thaliana MDH gene was expressed in E. coli. Crude extracts were shown to have malate dehydrogenase activity. The protein was shown to be found in chloroplasts.
   enzyme: malate dehydrogenase (NAD) [Arabidopsis thaliana], encoded by pNAD-MDH (AT3G47520); located in chloroplast; evidence: PMID 9774405. Note: The protein encoded by the Arabidopsis thaliana MDH gene was expressed in E. coli. Crude extracts were shown to have malate dehydrogenase activity. The protein was shown to be found in chloroplasts.
   enzyme: malate dehydrogenase [Arabidopsis thaliana], encoded by mMDH1 (AT1G53240); located in mitochondrion; evidence: PMID 20876337. Note: mMDH1 is one of two mitochondrial malate dehydrogenases in Arabidopsis thaliana, based on a mutant analysis that shows a 30% reduction in total leaf malate dehydrogenase activity in mmdh1-2 mutants. In addition, an mmdh1-2 mmdh2-1 double mutant has 40% lower levels of leaf malate dehydrogenase activity suggesting that both mMDH1 and mMDH2 are active malate dehydrogenases in Arabidopsis. The larger contribution of mMDH1 to the malate dehydrogenase activity is consistent with it being the major isoform found in mitochondria according to proteomic analyses [PMID 18385124, 11743115]. The activity of this enzyme was additionally demonstrated when reintroduction of 35S:mMDH1 into the double mutant restored whole leaf malate dehydrogenase activity. The exclusive mitochondrial localization of these two MDH family members is further supported by the observation thatmmdh1-2 mmdh2-1 double mutants have no detectable mitochondrial malate dehydrogenase activity. They have several other abnormalities, such as slow growth, reduced mitochondrial oxidation, and reduced net carbon dioxide assimilation. Some aspects of the mmdh1-2 mmdh2-1 double mutant's phenotype indicate that the mMDHs in Arabidopsis may act primarily on OAA to promote malate formation in vivo.
   enzyme: malate dehydrogenase (NAD) [Medicago sativa], encoded by cMDH
   enzyme: malate dehydrogenase [Triticum aestivum], encoded by cyMDH
   enzyme: malate dehydrogenase [Arabidopsis thaliana], encoded by PMDH1 (AT2G22780); located in peroxisome; evidence: PMID 17376163. Note: The cDNA encoding a peroxisomal malate dehydrogenase (PMDH1) was identified and characterized in Arabidopsis thaliana. It could be demonstrated that the enzyme is involved in fatty acid β-oxidation through providing NAD to the enzymatic conversion of fatty acyl CoA to acetyl CoA. The enzyme does not participate directly in the glyoxylate cycle as previously discussed.
   enzyme: malate dehydrogenase [Arabidopsis thaliana], encoded by mMDH2 (AT3G15020); located in mitochondrion; evidence: PMID 20876337. Note: mMDH2 is one of two mitochondrial malate dehydrogenases in Arabidopsis thaliana. Although an mdh2-1 mutant does not have an obviously aberrant phenotype, an mmdh1-2 mmdh2-1 double mutant has lower levels of leaf malate dehydrogenase activity (40% reduction) compared to an mmdh1-2 mutant (30% reduction), suggesting that both mMDH1 and mMDH2 are active malate dehydrogenases in Arabidopsis. The larger contribution of mMDH1 to the malate dehydrogenase activity is consistent with it being the major isoform found in mitochondria according to proteomic analyses [PMID 18385124, 11743115]. The exclusive mitochondrial localization of these two MDH family members is further supported by the observation thatmmdh1-2 mmdh2-1 double mutants have no detectable mitochondrial malate dehydrogenase activity. They have several other abnormalities, such as slow growth, reduced mitochondrial oxidation, and reduced net carbon dioxide assimilation. Some aspects of the mmdh1-2 mmdh2-1 double mutant's phenotype indicate that the mMDHs in Arabidopsis may act primarily on OAA to promote malate formation in vivo.
   enzyme: malate dehydrogenase (NAD) [Spinacia oleracea], gene not recorded
   enzyme: malate dehydrogenase (NAD) [Amaranthus cruentus], gene not recorded
   enzyme: malate dehydrogenase [Arabidopsis thaliana], encoded by PMDH2 (AT5G09660); located in peroxisome; evidence: PMID 17376163. Note: The cDNA encoding a peroxisomal malate dehydrogenase (PMDH2) was identified and characterized in Arabidopsis thaliana. It could be demonstrated that the enzyme is involved in fatty acid β-oxidation through providing NAD to the enzymatic conversion of fatty acyl CoA to acetyl CoA. The enzyme does not participate directly in the glyoxylate cycle as previously discussed.
